Phosphoinositide Signaling by Scaffolds at Cytoplasmic Membranes
Regulation of Phosphoinositide Signaling by Scaffolds at Cytoplasmic Membranes. Tianmu Wen, et al. Biomolecules. 2023 Sep;13(9):1297. PMC10526805, F3

Processive PI3K/Akt pathway assembled on IQGAP1. This model demonstrates how PI(3,4,5)P3synthesis is scaffolded by the IQGAP1 scaffold complex. Kinases phosphorylating different sites on the inositol head of PtdIns are assembled on IQGAP1 in close proximity, catalyzing the synthesis of PI(3,4,5)P3 in a step-by-step manner. By utilizing PtdIns rather than the existing PI(4,5)P2 pool, the IQGAP1 scaffold complex enables rapid PI(3,4,5)P3synthesis and Akt activation in response to stimulation on endosomes, which are typically devoid of native PI(4,5)P2. Figure created with biorender.com.

Text mining of the figure suggests these Homo sapiens genes: PI4KA, IQGAP1, PDK1
